Relations of Homo sapiens S100A8 in Comparative Toxicogenomics Database, through Pathway Commons
Gene-to-gene relations here were derived automatically, often by joining two papers through a shared chemical. They need not mean that one gene acts on the other.

S100A8 has its expression controlled by ESR1 [PMID 20884965]; ESR2 [PMID 20884965]; GLO1 [PMID 19833897]; IL1A; JUN [PMID 19833897]; NOG [PMID 27188386]; SOD2 [PMID 19833897]; TGFB1 [PMID 30165855]; UCP1 [PMID 19833897].
S100A8 has its state changed by ADRA1A [PMID 17050004, 20030735]; ADRA1B [PMID 17050004, 20030735]; ADRA1D [PMID 17050004, 20030735]; ADRA2A [PMID 17050004, 20030735]; ADRA2B [PMID 17050004, 20030735]; ADRA2C [PMID 17050004, 20030735]; AGL [PMID 19833897, 24700805]; AGT [PMID 17050004, 18331727]; AHR [PMID 8738555, 19833897]; AKT1 [PMID 16094411, 17050004]; ATOX1 [PMID 14534351, 32278528]; ATP2B1 [PMID 16452157, 17050004]; ATP2B4 [PMID 16452157, 17050004]; ATP7A [PMID 11350187, 14534351, 14985339, 15467011, 15923132, 21336677 and 5 more]; ATP7B [PMID 14534351, 16549536, 24368744, 24522273, 32278528]; BDKRB1 [PMID 17050004]; BDKRB2 [PMID 15363968, 17050004, 17571167, 18054572]; C5 [PMID 17050004, 19284563, 19346296]; CA1 [PMID 17050004, 23720494]; CASR [PMID 17041782, 17050004, 19781536, 21562303]; CAV3 [PMID 17050004, 21294223]; CCL11 [PMID 10984371, 17050004]; CCL13 [PMID 10984371, 17050004]; CCL2 [PMID 10984371, 16771778, 17050004]; CCL5 [PMID 10984371, 17050004].
S100A8 has its state changed by CCL7 [PMID 10984371, 17050004]; CCR10 [PMID 12055238, 17050004]; CCR4 [PMID 12055238, 17050004]; CCR8 [PMID 12055238, 17050004]; CCR9 [PMID 12055238, 17050004]; CD28 [PMID 14607919, 17050004]; CHRM1 [PMID 12456425, 17050004]; CHRNA7 [PMID 17050004, 21051662, 21715663]; CHRNB2 [PMID 17050004, 21715663]; CLDN3 [PMID 14534351, 23053666]; CLDN4 [PMID 14534351, 23053666]; CXCL10 [PMID 17050004, 25833952]; CXCL12 [PMID 10984371, 11872090, 17050004]; CXCL2 [PMID 17050004, 25833952]; CXCL5 [PMID 17050004, 25833952]; CXCL8 [PMID 10984371, 11298490, 15748943, 17050004]; CXCL9 [PMID 12517959, 17050004, 25833952]; CXCR1 [PMID 11298490, 12055238, 17050004]; CXCR2 [PMID 11298490, 17050004, 25833952]; CXCR3 [PMID 12055238, 12517959, 17050004, 25833952]; CXCR4 [PMID 12055238, 17050004]; CXCR5 [PMID 12055238, 17050004]; CYP2E1 [PMID 17050004, 19028543]; CYSLTR1 [PMID 8014876, 9934474, 10391245, 10462554, 10509933, 11093801 and 6 more]; CYSLTR2 [PMID 11093801, 17050004].
S100A8 has its state changed by DEK [PMID 19833897, 28558019]; EDN1 [PMID 17050004, 19429182]; EGF [PMID 1502195, 11527950, 17050004]; ESR1 [PMID 19833897, 31520823]; F2 [PMID 2125206, 17050004, 22244921]; F2RL1 [PMID 16793902, 17050004, 17571167]; F2RL3 [PMID 16702038, 17050004]; FAM66C [PMID 19833897, 34418280]; FGF21 [PMID 15902306, 19833897]; G3BP1 [PMID 19833897, 35945655]; GLO1 [PMID 19833897]; GPBAR1 [PMID 17050004, 23022524]; HCAR3 [PMID 17050004, 19237584]; HNF1B [PMID 19833897, 32623698]; HRH1 [PMID 2419744, 11238657, 17050004, 19443731, 32061592]; HRH4 [PMID 11181941, 17050004, 17507084]; HSPA1B [PMID 16513158, 17050004]; IFNA1 [PMID 16005709, 17050004]; IFNA13 [PMID 16005709, 17050004]; IFNG [PMID 17050004, 19306086, 23747339, 26609140]; IGF1 [PMID 19833897, 29330302]; IL1A [PMID 1502195, 9278552, 17050004]; IL1B [PMID 1502195, 17050004, 23747339]; IL6 [PMID 16513158, 17050004, 20471814, 21333594]; INS [PMID 3511099, 7956951, 8725009, 8895337, 9589670, 11162573 and 20 more].
S100A8 has its state changed by ITPR1 [PMID 17050004, 17241155]; KCND2 [PMID 19833897, 34418280]; KCNN4 [PMID 14985237, 17050004]; KDR [PMID 17050004]; KNG1 [PMID 10535458, 15363968, 17050004, 18054572]; LEP [PMID 10965932, 17050004]; LPL [PMID 19833897, 20628023]; MCOLN1 [PMID 17050004, 20864526]; MIR182 [PMID 17050004, 22045813]; MIR183 [PMID 17050004, 22045813]; MIR23B [PMID 19833897, 34418280]; MIR96 [PMID 17050004, 22045813]; MTHFR [PMID 14534351, 24583748]; NAT2 [PMID 19833897]; NBDY [PMID 17050004, 23720494]; NGB [PMID 17050004, 19154338]; NR0B2 [PMID 19833897, 22062806]; NR1I2 [PMID 19833897, 24204015, 26616219]; NUPR1 [PMID 16822955, 19833897]; OR1D2 [PMID 17050004, 21454470]; P2RX3 [PMID 12694404, 17050004]; P2RX7 [PMID 17050004]; P2RY1 [PMID 12694404, 17050004]; P2RY2 [PMID 17050004]; P2RY4 [PMID 12694404, 17050004].
S100A8 has its state changed by PAFAH1B1 [PMID 15001556, 17050004]; PDGFB [PMID 17050004, 19576918]; PKD1 [PMID 15001556, 17050004]; PKD2 [PMID 15001556, 17050004]; PKM [PMID 19833897, 22574221]; PLA2G1B [PMID 15528384, 17050004]; PON2 [PMID 16141008, 16185677, 17050004, 19833897]; PPARA [PMID 19833897, 20404010]; PPARG [PMID 19833897, 32623698]; PPCDC [PMID 17050004, 23720494]; PRKCE [PMID 16793902, 17050004]; PRKD1 [PMID 15471852, 17050004]; PSEN1 [PMID 17050004, 21239495]; PTGDR2 [PMID 16256979, 17050004]; PTGIR [PMID 17050004]; PTH [PMID 16094769, 17050004]; RBP4 [PMID 19833897, 31228551]; RETN [PMID 14671216, 19833897]; RNASEL [PMID 19833897, 24651439]; RYR1 [PMID 16372898, 17050004, 18719443, 19191329]; SCO1 [PMID 14534351, 21563821]; SCO2 [PMID 14534351, 21563821, 23345593]; SCT [PMID 1220513, 17050004]; SELENBP1 [PMID 14534351, 23720494]; SGK2 [PMID 19833897, 24204015].
S100A8 has its state changed by SLC11A2 [PMID 17050004, 19306086]; SLC2A1 [PMID 19833897, 21265952, 23615963]; SLC30A1 [PMID 17050004, 18615482]; SLC30A2 [PMID 17050004, 17065149, 17126599, 17349999, 19494234, 19496757]; SLC30A3 [PMID 17050004, 17349999]; SLC30A5 [PMID 17050004, 17234632]; SLC30A8 [PMID 16984975, 17050004]; SLC31A1 [PMID 14534351, 25594011, 32278528]; SLC31A2 [PMID 14534351, 24522273]; SLC39A1 [PMID 11301334, 12888280, 14525987, 15322118, 17050004, 17126599 and 1 more]; SLC39A4 [PMID 12801924, 14709598, 15322118, 17050004, 17126599, 17202136]; SLC39A6 [PMID 12839489, 17050004, 17126599, 18272141]; SLC39A8 [PMID 17050004, 18390834]; SLC5A1 [PMID 19833897, 23927891]; SMIM1 [PMID 14534351, 23720494]; SPHK1 [PMID 17050004]; STIM1 [PMID 17050004, 18439569]; TGFA [PMID 9263032, 11527950, 17050004]; TGFB1 [PMID 15703175, 17050004]; TNF [PMID 7532385, 7956951, 16513158, 17050004, 18704935, 19306086 and 4 more]; TRPA1 [PMID 17050004, 17314320, 17684094, 19507004]; TRPC1 [PMID 17050004, 24953315]; TRPC6 [PMID 11535132, 14551041, 17050004, 21562303]; TRPM2 [PMID 17050004, 22036725]; TRPM7 [PMID 17050004, 19515901, 30770447].
S100A8 has its state changed by TRPV1 [PMID 11606325, 16597917, 17050004, 17332266, 17508023, 19602228]; TRPV2 [PMID 17050004]; TRPV4 [PMID 17050004, 18355916]; TRPV5 [PMID 17050004, 23747339, 23968883]; TRPV6 [PMID 17050004, 17292493, 19996302, 21146870, 30170189]; VEGFA [PMID 14551041, 17050004, 30524369]; YWHAZ [PMID 19833897, 35945655].
S100A8 is affected by (R)-noradrenaline [PMID 16677282]; 17beta-estradiol [PMID 19484750, 19619570, 26945725, 28138970, 30165855]; 2,3,7,8-tetrachlorodibenzodioxine [PMID 16114106, 16120747, 16891777, 19619570, 19684285, 20106945 and 4 more]; 5-aza-2'-deoxycytidine [PMID 18460780]; 9-cis-retinoic acid [PMID 15982314]; Arsenic [PMID 32525701]; Arsenic Trioxide [PMID 15070760, 15761015, 15894607, 19128835, 21971985, 25419056 and 1 more]; CGP 52608 [PMID 28238834]; Ca ++; Copper; Delta(9)-tetrahydrocannabinol [PMID 32103029]; Glucose [PMID 19833897]; N(alpha)-methyl-L-tryptophan [PMID 22595364, 31054353]; N,N,N',N'-tetrakis(2-pyridylmethyl)ethylenediamine [PMID 19013360]; N-Nitrosopyrrolidine [PMID 32234424]; Vincristine [PMID 20624997, 21971985]; Zinc deficiency; acrylonitrile [PMID 16173056]; aflatoxin B1 [PMID 20106945, 27153756, 30157460, 32234424]; all-trans-4-oxoretinoic acid [PMID 15982314]; all-trans-retinoic acid [PMID 1733233, 15498508, 15894607, 15982314, 17214633, 33167477]; benzo[a]pyrene [PMID 20106945, 22316170, 27901495, 32417428, 32717239]; beta-naphthoflavone [PMID 32151702, 32858204]; bis(2-ethylhexyl) phthalate [PMID 19850644, 28412506]; butan-1-ol [PMID 29432896].
S100A8 is affected by cadmium atom [PMID 21120746]; calcitriol [PMID 1733233, 16002434, 20089671, 26485663]; calcium dichloride [PMID 17214633]; chloropicrin [PMID 26352163]; chlorothalonil [PMID 32289622]; cyclosporin A [PMID 20106945]; dexamethasone [PMID 1733233, 22733784]; diclofenac [PMID 24747151, 26934552, 28138970]; dicloxacillin [PMID 24747151, 28138970]; dimethyl sulfoxide [PMID 1733233]; dimethylarsinous acid [PMID 23876855]; dipotassium bis[mu-tartrato(4-)]diantimonate(2-) trihydrate [PMID 28713220]; disodium selenite [PMID 18175754]; diuron [PMID 24172598]; dorsomorphin [PMID 27188386]; doxorubicin [PMID 21971985, 28608983, 36100043]; endosulfan [PMID 26159488]; ethanol [PMID 29432896]; flutamide [PMID 28138970]; fragrance [PMID 24768652]; genistein [PMID 20884965]; halothane [PMID 24747151, 28138970, 32795494]; hydralazine [PMID 17183730]; isobutanol [PMID 29432896]; isotretinoin [PMID 15982314].
S100A8 is affected by lipopolysaccharide [PMID 21461237, 22235868, 24747151, 25613284, 27339419]; mebendazole [PMID 24747151]; methapyrilene [PMID 28935588]; methylarsonous acid [PMID 22108045, 25177542]; nickel atom [PMID 12540486, 24768652, 25583101]; ozone [PMID 23033980, 31476115]; paracetamol [PMID 29067470, 33387578]; paraquat [PMID 34097952]; pentanal [PMID 26079696]; perfluorononanoic acid [PMID 32588087]; perfluorooctane-1-sulfonic acid [PMID 32588087, 36864359]; phenobarbital [PMID 19159669, 28138970, 33549593]; phorbol 13-acetate 12-myristate [PMID 1733233, 20172950, 22359662]; pioglitazone [PMID 28138970, 30031879]; primidone [PMID 28138970]; propanal [PMID 26079696]; reactive oxygen species [PMID 21971985]; ribonucleotide; simvastatin [PMID 17428261]; sodium arsenite [PMID 21297353, 23165982, 23876855, 28595984, 28713220, 34032870 and 1 more]; succimer [PMID 26378955]; sulforaphane [PMID 26833863]; tamibarotene [PMID 15498508]; tetrathiomolybdate(2-) [PMID 37290678]; troglitazone [PMID 28138970, 31294483].
S100A8 is affected by valproic acid [PMID 17183730, 26272509, 27188386].
S100A8 is in a complex with JUN; RORA; S100A9 [PMID 14681455, 17050004, 17553524, 25417112, 25597447].